# MetJ regulon

Organism: Mannheimia succiniciproducens MBEL55E
Source: RegPrecise 3
Regulator type: Transcription factor
Regulation mode: repressor
Size: 7 genes in 5 operons
Method: comparative genomics reconstruction; positions are relative to the first gene's start codon

Regulated operons:
- metX. Site: AGCCGTTT-(0)-AGACGTCT at -94 (score 8.2). Genes: metX (MS0924): Homoserine O-acetyltransferase (EC 2.3.1.31).
- metN-metI-metQ. Site: AAACGTCT-(0)-AGACATCT at -68 (score 7.3). Genes: metN (MS0434): Methionine ABC transporter ATP-binding protein; metI (MS0433): Methionine ABC transporter permease protein; metQ (MS0432): Methionine ABC transporter substrate-binding protein.
- metB. Site: AGAAATTA-(0)-AGATGTTT at -121 (score 6). Genes: metB (MS1627): Cystathionine gamma-synthase (EC 2.5.1.48).
- metJ. Sites: ACCTGTTT-(0)-AGCAGTCT at -34 (score 5.8); AGCAGTCT-(0)-TCACGTCT at -26 (score 6.2). Genes: metJ (MS1966): S-adenosylmethionine-responsive transcriptional repressor MetJ.
- metK. Site: AGCCGTCC-(0)-ATACGTCC at -46 (score 6.2). Genes: metK (MS0669): S-adenosylmethionine synthetase (EC 2.5.1.6).

Biological process: Methionine metabolism; Methionine biosynthesis
Effector: S-adenosylmethionine
Regulator family: MetJ
Regulator locus tag: MS1966
Regulog: MetJ - Pasteurellales
